NAD(+) biosynthesis in Clostridium botulinum (strain Alaska E43 / Type E3)

Class: Cofactor biosynthesis

Sub-pathway: deamido-NAD(+) from nicotinate D-ribonucleotide
Step 1 of 1: Probable nicotinate-nucleotide adenylyltransferase, gene nadD (CLH_0567), UniProt B2V0B0, EC 2.7.7.18
  nicotinate beta-D-ribonucleotide + ATP + H(+) = deamido-NAD(+) + diphosphate [RHEA:22860]
  Evidence for the pathway: by sequence model
